butylbenzyl phthalate
Caenorhabditis elegans, Comparative Toxicogenomics Database, MeSH C027561

Effects on cell and tissue processes:
- butylbenzyl phthalate affects meiotic chromosome separation (PMID 30763314)
